EBNA1BP2: innate immunity interactions
Curated in InnateDB. Organism: Homo sapiens.

Complex of 37 interactors (physical association). anti tag coimmunoprecipitation, epithelial cell, embryonic kidney cell line, PMID 21903422
RECQL interacts with EBNA1BP2 (physical association). chromatin immunoprecipitation assay, epithelial cell, breast adenocarcinoma cell line, PMID 24932474
SUZ12 interacts with EBNA1BP2 (physical association). anti bait coimmunoprecipitation, epithelial cell, prostate gland, PMID 24457600; affinity chromatography technology, PMID 24457600